Relations of Homo sapiens 2',3'-cyclic CMP(1-) in HumanCyc, through Pathway Commons
Pathway Commons derived these pairs by rule from the database's reactions. Any PMIDs belong to those reactions, and may not test the pair.

2',3'-cyclic CMP(1-) is used to produce cytidine 2'-phosphate(2-).